Oxybutynin Drug Metabolism Action Pathway (PW145154)

Organism: Homo sapiens
Category: Drug Action

Compounds and other labels in the diagram:
Oxybutynin